Relations of Homo sapiens CEP128 in Comparative Toxicogenomics Database, through Pathway Commons
Pathway Commons computed the links between genes from records about chemicals. Many just mean that two genes share a chemical or a treatment in the cited papers.

CEP128 has its expression controlled by NOG [PMID 27188386].
CEP128 is affected by (-)-epigallocatechin 3-gallate [PMID 22079256]; 2-palmitoylglycerol [PMID 37199045]; Dasatinib [PMID 20579391]; FR900359 [PMID 37730182]; Lactic Acid [PMID 30851411]; Manganese [PMID 17175027]; N(alpha)-methyl-L-tryptophan [PMID 31054353]; N-Nitrosopyrrolidine [PMID 32234424]; O-methyleugenol [PMID 32234424]; Resveratrol [PMID 19167446, 23557933]; acrolein [PMID 32699268]; aflatoxin B1 [PMID 27153756, 30157460]; all-trans-retinoic acid [PMID 33167477]; alpha-pinene [PMID 32699268]; aristolochic acid A [PMID 33212167]; benzo[a]pyrene [PMID 20064835, 20106945, 21632981]; bisphenol A [PMID 29275510, 31601247, 36232920]; bisphenol F [PMID 31601247]; caffeine [PMID 35688186]; calcitriol [PMID 21592394]; coumestrol [PMID 19167446]; cyclosporin A [PMID 25562108]; dioxygen [PMID 17175027]; dorsomorphin [PMID 27188386]; ethyl methanesulfonate [PMID 23649840].
CEP128 is affected by formaldehyde [PMID 23649840]; manganese(II) chloride [PMID 17175027]; mercury dichloride [PMID 27188386]; methyl methanesulfonate [PMID 23649840]; methylarsonous acid [PMID 24625837]; methylmercury chloride [PMID 28001369]; ozone [PMID 32699268]; paracetamol [PMID 22230336, 26690555]; potassium chromate [PMID 22079256]; quercetin [PMID 21632981]; sunitinib [PMID 31533062]; testosterone [PMID 21592394]; urethane [PMID 28818685]; valproic acid [PMID 23179753, 26272509]; volatile organic compound [PMID 32699268]; vorinostat [PMID 27188386].